Organism: Homo sapiens
Source: DisGeNet, disease

Members (6):
- AKT1, GATA5, NKX2-5, NOTCH1, SLC20A1, SMAD6

Category: Aortic valve calcification